Organism: Homo sapiens
Source: PhosphoSitePlus regulatory sites

Modified sites with a known effect (1):
- T95 phosphorylation: KVDNFVStHLDKQEW | domain COMPASS-Shg1 | process: cell cycle regulation | PMID 29142109

Protein: BOD1 (biorientation of chromosomes in cell division 1)
UniProt: Q96IK1
